Organism: Pseudomonas aeruginosa PAO1
Source: RegPrecise 3
Regulator type: Transcription factor
Size: 2 genes in 1 operons
Method: comparative genomics reconstruction; positions are relative to the first gene's start codon

Regulated operons:
Operon COG697 (RhaT)-COG1310
  Site: ATTGAATC-(1)-GTGTCAAT-(6)-TTTGACCG at -167 (score 13.1)
  COG697 (RhaT) (PA2101): Permease of the drug/metabolite transporter (DMT) superfamily
  COG1310 (PA2102): Predicted metal-dependent protease of the PAD1/JAB1 superfamily

Regulon: PA2100 regulon
Biological process: Multidrug efflux
Regulator family: GntR/MocR
Regulator locus tag: PA2100
Regulog: PA2100 - Pseudomonadaceae
